PCP signaling in kidney development
The role of the Planar Cell Polarity Pathway in Kidney Development, Functions and Disease. Elena Torban, et al. Nat Rev Nephrol. ;17(6):369-385. PMC8967065, F3

(A). Nephric/Wolffian duct formation is affected by mutations in certain PCP genes; the known mutated PCP genes are shown in red on the right side of each panel. Expression of PCP genes participating in the discussed process is depicted when known. (B). Outgrowth of ureteric bud from nephric duct is largely controlled by c-Ret (expressed in the ND at the time of UB formation) and its ligand GDNF (expressed in the cells of metanephric mesenchyme. Loss or mutations in several PCP genes lead to abnormal UB outgrowth in both human and mice resulting in renal agenesis or kidney duplication. (C). Ureteric bud branching morphogenesis depends on timely and spatially coordinated changes in cell shape and movements. Mutations in PCP genes affect UB branching, branch shape and branching angles. (D). Nephrogenic progenitor cell renewal and differentiation depend on the crosstalk between stroma and UB tip. Loss of stroma-expressing Fat4 or of NPC-expressing Dchs1/2 leads to NPC expansion. The specific signaling events involving Fat4/Dchs1–2 are unclear. (E). Podocyte foot processes are interdigitated in a precise fashion along the glomerular capillary. Loss of core PCP protein Vangl2 and Celrs1 affects podocyte differentiation, nephrin internalization and glomerular maturation.

Candidate Homo sapiens genes, from OCR of the figure and alias matching: FAT4, WNT11, DCHS1, DCHS2, WNT4, PTK7, WNT5A, FAT1, VANGL2, CELSR1, RET, GDNF, ROR1, ROR2, WDPCP, FZD4, FZD8, CD2AP, VANGL1, FZD6, FZD3
Candidate Mus musculus genes, from OCR of the figure and alias matching: tip, Fat4, Wnt11, Dchs1, Dchs2, Wnt4, Ptk7, Wnt5a, Fat1, Vangl2, Celsr1, Gdnf, Ror1, Ror2, Wdpcp, Fzd4, Fzd8, Cd2ap, Vangl1, Fzd6, Fzd3
